ACY3: innate immunity interactions
Curated in InnateDB. Organism: Homo sapiens.

ASPA interacts with ACY3 (physical association). two hybrid, PMID 25416956